A compound

## Properties
* Formula: C36H45NO13
* Exact mass: 699.2891
* Mol weight: 699.74

## Reactions
* Aclacinomycin T + dTDP-2-deoxy-beta-L-fucose <=> this compound + dTDP (R09332, EC 2.4.1.327)
* this compound <=> Aclacinomycin N (R09333)

## Pathways
* Biosynthesis of type II polyketide products (map01057)
* Biosynthesis of secondary metabolites (map01110)

## Classification
* Lipids > PK  Polyketides > PK13 Aromatic polyketides > PK1305 Anthracyclinones

This compound is Aclacinomycin S.
KEGG compound C18635
Also called: L-2-Deoxyfucosyl-L-rhodosaminyl-aklavinone

## Cross-references
* PubChem: 124489309
* ChEBI: 79176
